nebularine (Homo sapiens): relations recorded in HumanCyc
These relations were computed from reaction records, so a cited paper may support only one of the underlying steps.

nebularine is used to produce alpha-D-ribose 1-phosphate(2-).
nebularine reacts with hydrogenphosphate.